Organism: Talaromyces purpureogenus (Soft rot fungus) (Penicillium purpureogenum)

Member: Endo-1,4-beta-xylanase A, gene XynA, UniProt Q9P8J1, EC 3.2.1.8
  Endohydrolysis of (1->4)-beta-D-xylosidic linkages in xylans. PMID:7640003
  Regulation: N-bromosuccinimide completely inhibits the catalytic activity.
  Location: Secreted
  Function: Endo-1,4-beta-xylanase involved in the hydrolysis of xylan, a major structural heterogeneous polysaccharide found in plant biomass representing the second most abundant polysaccharide in the biosphere, after cellulose.
Member: Acetylxylan esterase 2, gene axe-2, UniProt O59893, EC 3.1.1.72
  Deacetylation of xylans and xylo-oligosaccharides.
  Location: Secreted
  Function: Degrades acetylated xylans by cleaving acetyl side groups from the hetero-xylan backbone.
Member: Acetylxylan esterase A, gene axeA, UniProt Q8NJP6, EC 3.1.1.72
  Deacetylation of xylans and xylo-oligosaccharides.
  Regulation: Inactivated by phenylmethylsulfonylfluorid (PMSF), a specific inhibitor of serine esterases.
  Location: Secreted
  Function: Acetylxylan esterase involved in the hydrolysis of xylan, a major structural heterogeneous polysaccharide found in plant biomass representing the second most abundant polysaccharide in the biosphere, after cellulose. Degrades acetylated xylans by cleaving acetyl side groups from the hetero-xylan backbone.
Member: Endo-1,4-beta-xylanase B, gene xynB, UniProt Q96W72, EC 3.2.1.8
  Endohydrolysis of (1->4)-beta-D-xylosidic linkages in xylans. PMID:12137954, PMID:7640003
  Regulation: N-bromosuccinimide completely inhibits the catalytic activity.
  Location: Secreted
  Function: Endo-1,4-beta-xylanase involved in the hydrolysis of xylan, a major structural heterogeneous polysaccharide found in plant biomass representing the second most abundant polysaccharide in the biosphere, after cellulose.

Pathway: xylan degradation (glycan degradation) in Talaromyces purpureogenus (Soft rot fungus) (Penicillium purpureogenum).
